# Anxa2
Organism: Mus musculus
Protein name: Annexin A2

Ligands in cell-cell communication lists:
- Arachidonic acid: listed by MEBOCOST; metabolite receptor
- Plat (Tissue-type plasminogen activator): listed by ConnectomeDB2025; inferred from the human pair; PMID 22677557
- Plg (Plasminogen): listed by ConnectomeDB2025; inferred from the human pair; PMID 12724354
- S100a4 (Protein S100-A4): listed by ConnectomeDB2025; inferred from the human pair; PMID 15788416, 28669632
- Slpi (Antileukoproteinase): listed by ConnectomeDB2025; inferred from the human pair; PMID 15545357, 21641406